PAPOLB
Type: protein
Organism: Homo sapiens
Identifier: Q9NRJ5
Protein name: Poly(A) polymerase beta

Curated causal relations that act on it:
1. CPSF complex (complex: CPSF4, CPSF1, FIP1L1, CPSF2, CPSF3) up-regulates the activity of PAPOLB by relocalization.
  Evidence (PMID 14749727; Homo sapiens): Recombinant hfip1 is sufficient to stimulate the in vitro polyadenylation activity of pap in a u-rich element-dependent manner. hfip1, cpsf160 and pap form a ternary complex in vitro, suggesting that hfip1 and cpsf160 act together in poly(a) site recognition and in cooperative recruitment of pap to the rna.
2. AHCYL1 (S-adenosylhomocysteine hydrolase-like protein 1) down-regulates the activity of PAPOLB by binding.
  Evidence (PMID 19224921; Homo sapiens, HEK-293 cell): Inositol 1,4,5-triphosphate receptor-binding protein released with inositol 1,4,5-triphosphate (IRBIT) associates with components of the mRNA 3' processing machinery in a phosphorylation-dependent manner and inhibits polyadenylation In addition to CPSF, IRBIT interacted in vitro with poly(A) polymerase (PAP), which is the enzyme recruited by CPSF to elongate the poly(A) tail, and inhibited PAP activity in a phosphorylation-dependent manner.
3. AHCYL2 (S-adenosylhomocysteine hydrolase-like protein 2) down-regulates the activity of PAPOLB by binding.
  Evidence (PMID 19224921; Homo sapiens, HEK-293 cell): Inositol 1,4,5-triphosphate receptor-binding protein released with inositol 1,4,5-triphosphate (IRBIT) associates with components of the mRNA 3' processing machinery in a phosphorylation-dependent manner and inhibits polyadenylation In addition to CPSF, IRBIT interacted in vitro with poly(A) polymerase (PAP), which is the enzyme recruited by CPSF to elongate the poly(A) tail, and inhibited PAP activity in a phosphorylation-dependent manner.